Text mining of the figure suggests these Homo sapiens genes: NAPRT, NRK, QPRT, ACMSD, NADSYN1, NAMPT

Caption: NAD+ biosynthesis pathways. NAD+ can be synthesized from the different dietary precursors by de novo pathway (from Trp), the Preiss–Handler pathway (from NA), and the nucleoside pathway (from nicotinic NAR or NR). However, the main source of NAD+ is the salvage pathway where the catabolic product (NAM), from NAD+-consumed enzymes (sirtuins, PARPs and cADPRSs), is recycled to reconstitute NAD+
Paper: NAD+ metabolism, stemness, the immune response, and cancer. Lola E. Navas, et al. Signal Transduct Target Ther. 2021;6:2. PMC7775471, F3
Pathway figure: NAD+ biosynthesis pathways
